SynGO synapse annotation of ITGB3
GO-CAM causal activity model. Organism: Homo sapiens.
Rationale: ITGB3 Suppresses GluR2 Endocytosis. Postsynaptic ITGB3 Affects AMPAR Subunit Composition. 21/2/2018 Pim Fig.1: "RGD Peptides Reduce mEPSC Amplitude" Fig.3: "Integrins Regulate GluR2 Endocytosis" Fig.5: "Postsynaptic Expression of β3 Integrins Alters mEPSC Amplitude" Fig.6: "Postsynaptic β3 Integrins Affect AMPAR Subunit Composition". Experimental description: Experimental procedures Neuronal Cultures and Transfection Dissociated rat hippocampal cultures were transfected at 8-12 DIV using a Ca2+ phosphate protocol. DNA Constructs WTβ3 (human integrin β3A subunit, kindly provided by Dr Mark Ginsberg)
Gene products: ITGB3

Annotated activities:
1. activity of ITGB3 [cell-based assay, confocal microscopy, over expression analysis, patch-clamp recording, pharmacological assay: PMID 18549786]
   part of: regulation of postsynaptic neurotransmitter receptor internalization (occurs in glutamatergic synapse (part of hippocampal formation)) [PMID 18549786]